N-(3-phenoxy-4-pyridinyl)trifluoromethanesulfonamide
organism not stated, Comparative Toxicogenomics Database, MeSH C468797

N-(3-phenoxy-4-pyridinyl)trifluoromethanesulfonamide results in decreased activity of protein:
- PTGS1, PTGS2 (PMID 12408728)
